# (S)-3-Chloro-4,5-dihydroxy-beta-phenylalanyl-[pcp]
KEGG compound C11449
Also called: (3S)-3-Amino-3-(3-chloro-4,5-dihydroxyphenyl)propanoyl-[peptidyl-carrier protein]

[Properties]
Formula: C9H9ClNO3SR

[Reactions]
(S)-3-Chloro-beta-tyrosyl-[pcp] + FADH2 + Oxygen <=> (S)-3-Chloro-4,5-dihydroxy-beta-phenylalanyl-[pcp] + FAD + H2O (R10731, EC 1.14.14.15)

[Pathways]
Biosynthesis of enediyne antibiotics (map01059)
Metabolic pathways (map01100)
Biosynthesis of secondary metabolites (map01110)

[Modules]
C-1027 beta-amino acid moiety biosynthesis, tyrosine => 3-chloro-4,5-dihydroxy-beta-phenylalanyl-PCP (M00827)

[Comment]
Generic compound in reaction hierarchy
R = PCP (peptidyl-carrier protein)

[Cross-references]
PubChem: 13621
ChEBI: 1451
